Compound: Ochotensine
KEGG compound C09597

Properties
  Formula: C21H21NO4
  Exact mass: 351.1471
  Mol weight: 351.3957

Classification
  Phytochemical compounds > Alkaloids > Alkaloids derived from tyrosine > Isoquinoline alkaloids

Cross-references
  CAS: 4959-88-0
  PubChem: 11788
  ChEBI: 7718
  KNApSAcK: C00001896
  3DMET: B03115
  NIKKAJI: J13.681F
